Type: protein
Organism: Homo sapiens

Targets:
1. [this protein] up-regulates CHRNA1 (indirect). PMID 22309736
2. [this protein] up-regulates the activity of FZD3 by binding. PMID 15578921, PMID 16273260
3. [this protein] up-regulates the activity of FZD6 by binding. PMID 16273260
4. [this protein] up-regulates the activity of FZD7 by binding. PMID 10862746
5. [this protein] up-regulates the activity of Frizzled (protein family) by binding. PMID 16273260
6. [this protein] up-regulates the activity of LRP6 by binding. PMID 15578921
7. [this protein] up-regulates MUSK by binding. PMID 22309736, PMID 23151663

Regulator: WNT11
Identifier: O96014
Protein name: Protein Wnt-11